Relations of Homo sapiens AMY1A in Comparative Toxicogenomics Database, through Pathway Commons
Pathway Commons computed the links between genes from records about chemicals. Many just mean that two genes share a chemical or a treatment in the cited papers.

AMY1A has its state changed by AKR1C3 [PMID 21910479, 32714076]; AKR7A2 [PMID 21910479, 32714076]; ALB [PMID 11961005, 32714076]; ALOX5 [PMID 10698703, 32714076]; AOC3 [PMID 16081681, 32714076]; APP [PMID 12192006, 24276282, 32714076]; ATP7A [PMID 29058724, 32714076]; CAT [PMID 7491977, 9825118, 11297530, 11641398, 18930813, 19231354 and 7 more]; CSF2 [PMID 32714076, 37871686]; CYP1A1 [PMID 25061110, 32714076]; CYP1A2 [PMID 25061110, 32714076]; CYP2C9 [PMID 25061110, 32714076]; CYP2D6 [PMID 25061110, 32714076]; CYP2E1 [PMID 25061110, 32714076]; CYP3A4 [PMID 25061110, 32714076]; CYP4A11 [PMID 25061110, 32714076]; DCXR [PMID 28595002, 32714076]; GPX1 [PMID 8824885, 32714076]; HTN3 [PMID 18975018, 32714076]; IAPP [PMID 23793354, 32714076]; IFNG [PMID 24518246, 32714076]; IGF1 [PMID 22843358, 32714076]; IL13 [PMID 24518246, 32714076]; IL1B [PMID 10802230, 32714076]; INS [PMID 22031853, 32714076].
AMY1A has its state changed by NQO1 [PMID 9343371, 15044633, 32714076]; POR [PMID 20561902, 21215309, 25061110, 27558805, 29058724, 32714076]; PRDX1 [PMID 32714076]; PRKCD [PMID 25523949, 32714076]; PRNP [PMID 17112476, 32714076]; SIRT6 [PMID 32714076, 36356655]; SLC45A4 [PMID 29058724, 32714076]; SNCA [PMID 32714076]; SOD1 [PMID 8824885, 32714076]; SOD2 [PMID 10464329, 11297530, 12538496, 16162655, 16910777, 18930813 and 5 more]; TNF [PMID 7534305, 9374527, 10802230, 12723939, 19608869, 20978231 and 1 more]; VEGFA [PMID 31162603, 32714076].
AMY1A is affected by 17beta-estradiol [PMID 17404688]; 2-methylcholine [PMID 21179406]; CGP 52608 [PMID 28238834]; cadmium atom [PMID 24376830, 35301059]; cordycepin [PMID 32714076]; hydrogen peroxide [PMID 32714076]; progesterone [PMID 17404688, 19690047].
AMY1A is in a complex with RORA.